Relations of Homo sapiens VWA5B1 in Comparative Toxicogenomics Database, through Pathway Commons

VWA5B1 is affected by (+)-catechin [PMID 24763279]; aldehyde [PMID 25014914]; benzo[a]pyrene [PMID 27901495]; benzo[e]pyrene [PMID 30157460]; bisphenol A [PMID 31601247]; fulvestrant [PMID 31601247]; methapyrilene [PMID 30157460].